CD81-PCSK9 complex
Homo sapiens, CORUM

The PCSK9-CD81 complex prevents Huh7 cells from infection with the hepatitis C virus. Complex formation is required for PCSK9-dependent CD81 degradation. The presence of LDLR is not mandatory for PCSK9-CD81 interaction or PCSK9-dependent CD81 degradation, but its presence enhances the PCSK9 effect (PMID: 26195630).

Functions: cell surface; regulation of protein catabolic process; defense response to virus
Cell line: Huh7 cells; HEK293T cells
Purification: coimmunoprecipitation; proximity ligation assay
Reference: PMID 26195630

Subunits (2):
- CD81 (CD81 molecule): CD81 antigen
- PCSK9 (proprotein convertase subtilisin/kexin type 9): Proprotein convertase subtilisin/kexin type 9
